# WASH complex, variant WASH4P/WASHC2A
Organism: Homo sapiens
Complex Portal accession: CPX-1175
Also called: WASP and Scar homologue complex; SHRC; WASH regulatory complex

Acts as a nucleation-promoting factor to stimulate the Arp2/3 complex to mediate actin polymerisation and create patches of actin filaments on early endosomes that may be involved in the production and/or scission of endosomal tubules. The complex is required for the trafficking of specific proteins as actin filaments also mediate myosin-driven short-range movement of proteins within endosomal compartments. The WASH complex is recruited to endosomes by the retromer complex. WASH genes duplicated to multiple chromosomal ends during evolution, and the WASH repertoire of humans, and therefore the number of complex variants, may vary among individuals.

Properties: The complex is maintained in an inactive conformation through inter- and intramolecular interactions that can be disrupted by specific signal inputs leading to release of the inhibited VCA domain of WASH4P and subsequent activity towards Arp2/3.

Gene Ontology: early endosome membrane (GO:0031901); WASH complex (GO:0071203); regulation of Arp2/3 complex-mediated actin nucleation (GO:0034315); endosomal transport (GO:0016197)

Components:
WASH4P (Putative WAS protein family homolog 4, UniProt A8MWX3)
WASHC5 (WASH complex subunit 5, UniProt Q12768)
WASHC4 (WASH complex subunit 4, UniProt Q2M389)
WASHC2A (WASH complex subunit 2A, UniProt Q641Q2)
WASHC3 (WASH complex subunit 3, UniProt Q9Y3C0)

Disease: Mental retardation, autosomal recessive 43 (MRT43): A disorder characterized by significantly below average general intellectual functioning associated with impairments in adaptive behavior and manifested during the developmental period. This condition is linked to mutation of WASHC4 protein and destabilization of the WASH complex.
hu.MAP: huMAP3_05454.1
Evidence: biological system reconstruction evidence based on inference from background scientific knowledge used in manual assertion (ECO:0005547)
References: PMID 18159949, PMID 23721880